# Pigh, phosphatidylinositol glycan anchor biosynthesis, class H (Rattus norvegicus)

Lipid-related gene in the LIPID MAPS Proteome Database (LMP013487). Gene ID 362756. UniProt D4A0Z0.

Alternate names: phosphatidylinositol N-acetylglucosaminyltransferase subunit H; phosphatidylinositol glycan, class H;
Map Location: 6q24
KEGG pathways: Glycosylphosphatidylinositol(GPI)-anchor biosynthesis; Metabolic pathways
Reactome pathways: Metabolism of proteins; Post-translational modification: synthesis of GPI-anchored proteins; Post-translational protein modification; Synthesis of glycosylphosphatidylinositol (GPI)
GO function: phosphatidylinositol N-acetylglucosaminyltransferase activity (IEA)
GO component: glycosylphosphatidylinositol-N-acetylglucosaminyltransferase (GPI-GnT) complex (IEA)
Domains: GPI-GlcNAc transferase complex, PIG-H component, conserved domain